Reaction: hydrogencarbonate [side 1] + 2,4-dinitrophenyl-S-glutathione [side 1] + tauroursodeoxycholate [side 2] = hydrogencarbonate [side 2] + 2,4-dinitrophenyl-S-glutathione [side 2] + tauroursodeoxycholate [side 1]
Mass and charge balanced. Transport between compartments.
Compounds:
- hydrogencarbonate (MNXM1094693; chebi:17544), CHO3, charge -1, SMILES [H]OC(=O)[O-]
- 2,4-dinitrophenyl-S-glutathione (MNXM1101886; chebi:133977), C16H18N5O10S, charge -1, SMILES [NH3+][C@@H](CCC(=O)N[C@@H](CSC1=C([N+](=O)[O-])C=C([N+](=O)[O-])C=C1)C(=O)NCC(=O)[O-])C(=O)[O-]
- tauroursodeoxycholate (MNXM730341; chebi:132028), C26H44NO6S, charge -1, SMILES C[C@H](CCC(=O)NCCS(=O)(=O)[O-])[C@H]1CC[C@H]2[C@@H]3[C@@H](O)C[C@@H]4C[C@H](O)CC[C@]4(C)[C@H]3CC[C@]12C

The same reaction in each source database:
- BiGG: Bicarbonate [extracellular] + Tauroursodeoxycholate [cytosol] + S-glutathionyl-2-4-dinitrobenzene [extracellular] = Bicarbonate [cytosol] + Tauroursodeoxycholate [extracellular] + S-glutathionyl-2-4-dinitrobenzene [cytosol]
- VMH: Bicarbonate [cytosol] + tauroursodeoxycholate [extracellular] + 1-(S-Glutathionyl)-2,4-Dinitrobenzene [cytosol] => Bicarbonate [extracellular] + tauroursodeoxycholate [cytosol] + 1-(S-Glutathionyl)-2,4-Dinitrobenzene [extracellular]

Names: Resistance-Nodulation-Cell Division (RND)
EC numbers: 2.A.60.1.14
Source identifiers: BiGG r2179, VMH r2179
MetaNetX MNXR106076
